Type: synthetic organic

Targets:
KCa2.1 [KCNN1] (inhibitor; pIC50 9.1; human; PMID 10696100, 20359520)
KCa2.2 [Kcnn2] (channel blocker, antagonist; pIC50 9.4; rat; PMID 10696100)
KCa2.2 [KCNN2] (inhibitor; pIC50 10.1; human; PMID 11278890, 20359520, 40246884)
KCa2.3 [Kcnn3] (channel blocker, antagonist; pIC50 8.2; rat; PMID 11533126)
KCa2.3 [KCNN3] (inhibitor; pIC50 8.0-9.0; human; PMID 11278890, 20359520)

Ligand: UCL1684